Automatic matches of the figure's words to Homo sapiens gene names (unchecked): HMGB1, GSS, TRAF6, MYD88, PRX
Automatic matches of the figure's words to Mus musculus gene names (unchecked): Hmgb1, ras, sno, Gss, Traf6, Myd88, Prx

Caption: Selected thiol modifications in the regulation of the inflammatory response. Posttranslational modifications such as S-glutathionylation and S-nitrosylation occur on intracellular and extracellular proteins. Many ligands for membrane-bound receptors such as receptors for advanced glycation end products (RAGE), Toll-like receptor (TLR), and receptor tyrosine kinase (RTK) undergo redox regulation. Nitrosylated, oligomeric Surfactant protein D (SP-D) binds and inhibits TLR. Heat shock proteins (HSPs) 60 and 70, High-mobility group box 1 (HMGB1), and Peroxiredoxin (Prx) are glutathionylated. They bind to RAGE or TLR, inducing similar downstream-signaling components Tumor necrosis factor receptor–associated factor (TRAF), Nuclear Factor-kappa-B essential modulator (NEMO), Nuclear Factor-kappa-B (NFκB) and eventually a pro-inflammatory response. The RAGE receptor can also activate the NEMO complex via RAS. Also, the TLR pathway can be activated through the Phosphoinositide 3-kinases (PI3K) pathway. PI3K binds to the receptor, which inhibits TRAF6 and activates the serine/threonine-protein kinases (Akt) pathway by activating NEMO. Different components of this pathway can be glutathionylated or nitrosylated. Nitrosylated myeloid differentiation primary response 88 (MyD88) leads to the detaching of the receptor whereby the signal is inhibited. Nitrosylated or glutathionylated IKKβ, p50, and ReIA/p65 lead to their inactivation, eventually inhibiting gene expression.
Paper: Thiol Modifications in the Extracellular Space—Key Proteins in Inflammation and Viral Infection. Kathrin A. Brücksken, et al. Front Immunol. 2022;13:932525. PMC9271835, F1
Pathway figure: Thiol Modifications in the Extracellular Space—Key Proteins in Inflammation and Viral Infection
